Docetaxel anhydrous
KEGG compound C11231
Also called: Docetaxel

## Properties
  Formula: C43H53NO14
  Exact mass: 807.3466
  Mol weight: 807.88

## Pathways
  Bile secretion (map04976)

## Comment
  Same as: D07866

## Cross-references
  CAS: 114977-28-5
  PubChem: 13410
  PDB-CCD: TXL[PDBj]
  NIKKAJI: J314.049K
